Glutamate receptor 4 (gene GRIA4, UniProt P48058, HMDBP12051, locus 11q22)

Organism: Homo sapiens
General function: Amino acid transport and metabolism
Specific function: L-glutamate acts as an excitatory neurotransmitter at many synapses in the central nervous system. The postsynaptic actions of Glu are mediated by a variety of receptors that are named according to their selective agonists

Associated metabolites:
Ethanol (PMID 19270242)